Pathway figure: Intestinal strictures in Crohn’s disease: a 2021 update
Paper: Intestinal strictures in Crohn’s disease: a 2021 update. Xiaoxuan Lin, et al. Therap Adv Gastroenterol. 2022;15:17562848221104951. PMC9218441, F2
Candidate Homo sapiens genes, from OCR of the figure and alias matching: RHO, ROCK1, NR4A1, HBP1, GSK3B, APC, CTNNB1, IL13, SMAD3, NOD2, STAT3, OSMR

Caption: Novel molecules are involved in activation of intestinal fibroblasts. (a) YAP/TAZ activation was dependent on Rho/ROCK signaling pathway, and increased the expression of profibrotic-related genes and proliferation of fibroblasts. (b) The upregulation of miR-155 targeted HBP1 and then activated the Wnt/βcatenin signaling pathway, leading to the activation of fibroblasts. (c) TL1A accompanied with IL-13 induced EMT and activated fibroblasts via TGF-β1/Smad3 pathway. (d) The pharmacological activation of NR4A1 with cytosporone B or 6-mercaptopurine attenuated TGF-β1-induced fibrosis in myofibroblasts. (e) Gp130 family- and STAT3-related genes were highly enriched in NOD2-mutated fibroblasts and macrophages, which led to the differentiation of macrophages into activated fibroblasts.EMT, epithelial-to-mesenchymal transition; HBP1, HMG-box transcription factor 1; IL, interleukin; NOD2, nucleotide-binding oligomerization domain 2; NR4A1, nuclear receptor 4 A1; ROCK, Rho-associated coiled-coil-containing protein kinase; STAT3, signal transducer and activator of transcription 3; TAZ, transcriptional coactivator with PDZ-binding motif; TGF-β1, transforming growth factor beta 1; TL1A, tumor necrosis factor-like ligand 1A; YAP, Yes-associated protein; α-SMA, α-smooth muscle actin.
